MNXR145127: glutaredoxin reductase

Reaction: glutathione disulfide + glutaredoxin (reduced) = 2 glutathione + glutaredoxin (oxidized)
Not balanced or not checked.
EC numbers: 1.8.4.2 (protein-disulfide reductase (glutathione))

The same reaction in each source database:
- ModelSEED rxn08670 (glutaredoxin reductase; GRXR): 2 GSH + glutaredoxin (oxidized) = Oxidized glutathione + glutaredoxin (reduced)
